Caption: Impact of phenylpropanoid (PP) intermediates on the growth of 35S::KMD1/KFB20 (OE#1) plants. Simplified scheme of the PP biosynthetic pathway showing (in red) the PP intermediates used for feeding experiments, relative differences in rosette sizes of the OE#1 plants and fresh weight (FW) changes in OE#1 plants after 18 days of growth on MS/2 media supplemented with the specified PP intermediates. The illustration of relative size and the FW difference between the wild-type (WT) and OE#1 plants grown on control medium is presented in the shaded insert on the left-hand side. The mean fresh weights of treated OE#1 plants ± SD (n ≥ 12) are presented relative to the weight of the wild-type (WT) plants grown on control medium. The concentrations of the PP intermediates in the MS/2 medium for which the data are shown is noted in parenthesis. PAL, phenylalanine ammonia-lyase; C4H, cinnamic acid 4-hydroxylase
Paper: Modulation of auxin and cytokinin responses by early steps of the phenylpropanoid pathway. Jasmina Kurepa, et al. BMC Plant Biol. 2018;18:278. PMC6233370, Fig. 1
Pathway figure: Impact of phenylpropanoid (PP) intermediates on the growth of 35S::KMD1/KFB20 (OE#1) plants
